Pathway figure: Schematic of the equilibrium signaling pathway demonstrating the proposed roles of Bip1, RpS8, and Nup98 in controlling Pvr
Paper: Pvr expression regulators in equilibrium signal control and maintenance of Drosophila blood progenitors. Bama Charan Mondal, et al. eLife. 2014;3:e03626. PMC4185420, F7
Candidate Drosophila melanogaster genes, from OCR of the figure and alias matching: Pvr, Stat92E, Adgf-A

Caption: Bip1, RpS8, and Nup98 are independently required for the expression of Pvr (direct arrows). Rescue of endogenous Pvr expression by misexpression of bip1 in the Nup98 RNAi background indicates that bip1 functions genetically downstream of Nup98 (dashed arrow) in the control of Pvr expression. Bip1 and RpS8 may work together in a complex (dashed line) to control Pvr expression in vivo. These components collectively comprise the known equilibrium signaling pathway working within the lymph gland to promote progenitor cell maintenance, along with the previously known Hh niche signaling mechanism.DOI: http://dx.doi.org/10.7554/eLife.03626.017
